1,3,8-Trihydroxy-6-methylanthrone (cpd25731) in ModelSEED biochemistry

formula C15H12O4, charge 0, mass 256.0; SMILES Cc1cc(O)c2c(O)c3c(O)cc(O)cc3cc2c1; InChIKey CBOKHFLBNZMMAA-UHFFFAOYSA-N

Synonyms: 1,3,8-trihydroxy-6-methylanthracen-9(10H)-one; emodin anthrone; emodin-9-anthrone; emodinanthrone

MetaCyc CPD-23474, CPD-9557; ChEBI 150013

Formed in:
- H2O + emodin dianthrone => Emodin + 1,3,8-Trihydroxy-6-methylanthrone (rxn44893)
- atrochrysone => H2O + 1,3,8-Trihydroxy-6-methylanthrone (rxn59123)
Consumed in:
- O2 + 1,3,8-Trihydroxy-6-methylanthrone => H2O + Emodin (rxn25348)
- O2 + 2 1,3,8-Trihydroxy-6-methylanthrone => 2 H2O + emodin dianthrone (rxn25349)